N-acetylmuramate degradation in Escherichia coli (strain SMS-3-5 / SECEC)

Class: Amino-sugar metabolism

Member: N-acetylmuramic acid 6-phosphate etherase, gene murQ (EcSMS35_2583), UniProt B1LMM2, EC 4.2.1.126
  N-acetyl-D-muramate 6-phosphate + H2O = N-acetyl-D-glucosamine 6-phosphate + (R)-lactate [RHEA:26410]
  Evidence for the pathway: by sequence model
Regulator: HTH-type transcriptional regulator MurR, gene murR (EcSMS35_2582), UniProt B1LMM1
  Function: Represses the expression of the murPQ operon involved in the uptake and degradation of N-acetylmuramic acid (MurNAc). Binds to two adjacent inverted repeats within the operator region. MurNAc 6-phosphate, the substrate of MurQ, is the specific inducer that weakens binding of MurR to the operator.
